MNXR187056: reaction in the MetaNetX namespace

Reaction: 3-oxochol-4-en-22-oate + 2 H(+) + 2 Reduced-ferredoxins + O2 = 9alpha-hydroxy-3-oxochol-4-en-22-oate + 2 Oxidized-ferredoxins + H2O
Mass and charge balanced.
Compounds:
- 3-oxochol-4-en-22-oate (MNXM14613; chebi:83777), C22H31O3, charge -1, SMILES C[C@H](C(=O)[O-])[C@H]1CC[C@H]2[C@@H]3CCC4=CC(=O)CC[C@]4(C)[C@H]3CC[C@]12C
- H(+) (MNXM1; mnx:PROTON), H, charge 1, SMILES [H+]
- Reduced-ferredoxins (MNXM681091; seedM:cpd28082), Fe2S2*8, charge 5, SMILES [*][*][Fe+2]1([*][*])S[Fe+3]([*][*])([*][*])S1
- O2 (MNXM735438; chebi:15379), O2, charge 0, SMILES O=O
- 9alpha-hydroxy-3-oxochol-4-en-22-oate (MNXM14614; chebi:85550), C22H31O4, charge -1, SMILES C[C@H](C(=O)[O-])[C@H]1CC[C@H]2[C@@H]3CCC4=CC(=O)CC[C@]4(C)[C@@]3(O)CC[C@]12C
- Oxidized-ferredoxins (MNXM588581; seedM:cpd27757), Fe2S2*8, charge 6, SMILES [*][*][Fe+3]1([*][*])S[Fe+3]([*][*])([*][*])S1
- H2O (WATER; mnx:WATER), H2O, charge 0, SMILES [H]O[H]

The same reaction in each source database:
- ModelSEED rxn46761: O2 + 2 H+ + 3-one-23,24-bisnorchol-4-en-22-oate + 2 Reduced-ferredoxins = H2O + 3-one-9-hydroxy-23,24-bisnorchol-4-en-22-oate + 2 Oxidized-ferredoxins
